# C1c-C2b:C6a-*:C1b+C2b-C1b+C2b; C5a-C2c:*-*:C2b+C6a+O5a-C2b+C6a+O1a
KEGG reaction class RC02669 (atom-type changes at the reaction centre, the different atoms and the matched atoms)

[Substrate-product pairs]
  5-Carboxy-2-oxohept-3-enedioate / 2-Hydroxyhepta-2,4-dienedioate

[Reactions]
  5-Carboxy-2-oxohept-3-enedioate <=> 2-Hydroxyhepta-2,4-dienedioate + CO2 (R04380)

[Pathways]
  Tyrosine metabolism (rn00350)
  Metabolic pathways (rn01100)
  Microbial metabolism in diverse environments (rn01120)
  Degradation of aromatic compounds (rn01220)

[Orthologs]
  5-oxopent-3-ene-1,2,5-tricarboxylate decarboxylase / 2-hydroxyhepta-2,4-diene-1,7-dioate isomerase [EC:4.1.1.68 5.3.3.-] (K05921)
